Ortholog: DNA replication licensing factor MCM4
KEGG ortholog K02212
Symbol: MCM4, CDC54
EC: 5.6.2.3

## Pathways
  DNA replication (map03030)
  Homologous recombination (map03440)
  Cell cycle (map04110)
  Cell cycle - yeast (map04111)
  Meiosis - yeast (map04113)

## Diseases
  Immunodeficiency associated with DNA repair defects (H00094)

## Functional classification
  KEGG Orthology (KO) > Brite Hierarchies > Protein families: genetic information processing > DNA replication proteins
  Enzymes > 5. Isomerases > 5.6  Isomerases altering macromolecular conformation > 5.6.2  Enzymes altering nucleic acid conformation > 5.6.2.3  DNA 5'-3' helicase
  DNA replication proteins > Eukaryotic type > DNA Replication Initiation Factors > pre-RC (pre-replication complex)

## Genes in model organisms
  Homo sapiens (human): MCM4
  Mus musculus (house mouse): Mcm4
  Drosophila melanogaster (fruit fly): dpa
  Caenorhabditis elegans (nematode): mcm-4
  Saccharomyces cerevisiae (budding yeast): MCM4
  Arabidopsis thaliana (thale cress): MCM4
  Rattus norvegicus (rat): Mcm4
  Danio rerio (zebrafish): mcm4
  Schizosaccharomyces pombe (fission yeast): mcm4
  Oryza sativa japonica (Japanese rice): MCM4

## Cross-references
  COG: COG1241
  GO: 0042555

## References
  Ishimi Y. A DNA helicase activity is associated with an MCM4, -6, and -7 protein complex. J Biol Chem 272:24508-13 (1997) PMID:9305914
  Masai H et al. Phosphorylation of MCM4 by Cdc7 kinase facilitates its interaction with Cdc45 on the chromatin. J Biol Chem 281:39249-61 (2006) doi:10.1074/jbc.M608935200
